Pathway figure: Cytokine and downstream signalling pathways in liver ischaemia reperfusion injury
Paper: Molecular mechanisms of liver ischemia reperfusion injury: Insights from transgenic knockout models. Gourab Datta, et al. World J Gastroenterol. 2013 Mar 21;19(11):1683-1698. PMC3607745, Figure 2
Candidate Homo sapiens genes, from OCR of the figure and alias matching: CXCL10, TLR4, CXCR2, AR, CD4, STAT4

Caption: Cytokine and downstream signalling pathways in liver ischaemia reperfusion injury. Following liver ischaemia reperfusion, there is activation of tumor necrosis factor-α (TNF-α) is by chemokine (CXCL) 10, interferon regulatory factor (IRF) and toll-like receptor (TLR) 4 in parallel. TNF-α activates downstream hepatocyte/sinusoidal endothelial cells (SEC) nuclear factor κβ (NFκβ) and CD4+ T cells separately which activate c-Jun N-terminal protein kinase-2 (JNK-2) and signal transducer activator of transcription-4 (STAT4), respectively leading to increased cell injury. A parallel pathway of cell injury occurs where TLR4 activation stimulates interferon (IFN)-β and IFN-γ expression, which acting through their receptor IFN receptor subtype (AR) activate interferon regulatory element (IRE)-1 which in turn activate CD4+ T cells. CXCR: Chemokine receptor.
